PGLYRP2 (Homo sapiens): relations recorded in Comparative Toxicogenomics Database
This database curates links between chemicals and genes. Its gene-to-gene pairs are inferred by rule, often only because both genes are linked to the same chemical, so the cited papers may not show a direct effect.

PGLYRP2 has its state changed by ATOX1 [PMID 23896426, 32278528]; ATP7A [PMID 11350187, 14985339, 15467011, 15923132, 21336677, 23345593 and 5 more]; ATP7B [PMID 16549536, 23896426, 24368744, 24522273, 32278528]; CA1 [PMID 14506276, 23720494, 23896426]; CLDN3 [PMID 23053666, 23896426]; CLDN4 [PMID 23053666, 23896426]; EGF [PMID 1502195, 14506276, 23896426]; HSPA1B [PMID 14506276, 16513158, 23896426]; IFNA1 [PMID 14506276, 16005709, 23896426]; IFNA13 [PMID 14506276, 16005709, 23896426]; IFNG [PMID 14506276, 19306086, 23896426]; IL1A [PMID 1502195, 9278552, 14506276, 23896426]; IL1B [PMID 1502195, 14506276, 23896426]; IL6 [PMID 14506276, 16513158, 20471814, 21333594, 23896426]; LEP [PMID 10965932, 14506276, 23896426]; MCOLN1 [PMID 14506276, 20864526, 23896426]; MIR182 [PMID 14506276, 22045813, 23896426]; MIR183 [PMID 14506276, 22045813, 23896426]; MIR96 [PMID 14506276, 22045813, 23896426]; MTHFR [PMID 23896426, 24583748]; NBDY [PMID 14506276, 23720494, 23896426]; NGB [PMID 14506276, 19154338, 23896426]; PPCDC [PMID 14506276, 23720494, 23896426]; PSEN1 [PMID 14506276, 21239495, 23896426]; SCO1 [PMID 21563821, 23896426].
PGLYRP2 has its state changed by SCO2 [PMID 21563821, 23345593, 23896426]; SELENBP1 [PMID 23720494, 23896426]; SLC11A2 [PMID 14506276, 19306086, 23896426]; SLC30A1 [PMID 14506276, 18615482, 23896426]; SLC30A2 [PMID 14506276, 17065149, 17126599, 17349999, 19494234, 19496757 and 1 more]; SLC30A3 [PMID 14506276, 17349999, 23896426]; SLC30A5 [PMID 14506276, 17234632, 23896426]; SLC30A8 [PMID 14506276, 16984975, 23896426]; SLC31A1 [PMID 23896426, 25594011, 32278528]; SLC31A2 [PMID 23896426, 24522273]; SLC39A1 [PMID 11301334, 12888280, 14506276, 14525987, 15322118, 17126599 and 2 more]; SLC39A4 [PMID 12801924, 14506276, 14709598, 15322118, 17126599, 17202136 and 1 more]; SLC39A6 [PMID 12839489, 14506276, 17126599, 18272141, 23896426]; SLC39A8 [PMID 14506276, 18390834, 23896426]; SLC8A1 [PMID 10329968, 23896426]; SMIM1 [PMID 23720494, 23896426]; TNF [PMID 7532385, 14506276, 16513158, 19306086, 23896426]; TRPM7 [PMID 14506276, 23896426, 30770447]; TRPV5 [PMID 14506276, 23896426, 23968883]; TRPV6 [PMID 14506276, 21146870, 23896426].
PGLYRP2 is affected by 17beta-estradiol [PMID 20106945, 31614463]; 2,3,7,8-tetrachlorodibenzodioxine [PMID 19770486, 20106945, 26159488, 26290441]; Aflatoxin B2 alpha [PMID 30157460]; Arsenic [PMID 25304211]; Copper; Lactic Acid [PMID 30851411]; Lasiocarpine [PMID 32234424]; N(alpha)-methyl-L-tryptophan [PMID 31054353]; O-methyleugenol [PMID 32234424]; S-(1,2-dichlorovinyl)-L-cysteine [PMID 35811015]; Zinc deficiency; aflatoxin B1 [PMID 19770486, 20106945, 27153756, 30157460]; benzo[a]pyrene [PMID 19770486, 21569818, 30157460, 32234424]; benzo[e]pyrene [PMID 30157460]; bosentan [PMID 29761207]; cyclosporin A [PMID 19770486, 20106945]; diazinon [PMID 22964155]; endosulfan [PMID 26159488]; lipopolysaccharide [PMID 35811015]; methapyrilene [PMID 30157460]; nickel atom; paracetamol [PMID 29067470]; perfluorononanoic acid [PMID 32588087]; perfluorooctane-1-sulfonic acid [PMID 32588087]; sodium arsenite [PMID 29301061, 29361514].
PGLYRP2 is affected by valproic acid [PMID 29154799].